A logical model (Homo sapiens)

- CAS-CRK complex_complex: level 1 if sa116 = 1 and sa115 = 1 and csa14 = 1; otherwise 0
   inputs: CAS_phosphorylated_phosphorylated (activates), CRK (activates), FAK1-SRC complex_complex (activates)
   CCK2R_p130CAS/CRKII complex PMID:11181948 PMID:12193476 Cell Lines:CHO DG44 cells Gastrin activates p130CAS/CRKII complex by p60Src and PKC dependent pathway CCK1R_CRKII-p130CAS association PMID: 14622258 Cell type: Rat pancreatic acinar cells. PMID: 10354709
- Complex (HBEGF/EGFR)_complex: level 1 if sa95 = 1; otherwise 0
   inputs: SRC_br_@G_alpha_q_phosphorylated_phosphorylated (activates)
- SHC1-GRB2-SOS1_complex: level 1 if sa107 = 1 and csa7 = 1 or csa9 = 1 and csa7 = 1; otherwise 0
   inputs: SHC1 (activates), Complex (HBEGF/EGFR)_complex (activates), Complex (GRB2/SOS1)_complex (activates)
   PMID: 9544989 SHC1 phosphorylation by active EGFR and association with Grb2/Sos to activate Ras dependent MAPK. SHC1 phosphorylation by active EGFR PMID: 9544989 Grb2/Sos complex at active EGFR PMID: 7527043,PMID: 7518560 Grb2 transports from cytosol and binds to active EGFR receptor at membrane on either phosphorylated Y1068 or Y1086. This binding recruits Sos1 which forms complex with Grb2. PMID: 8479541 Sos binds to Grb2 and links receptor tyrosine kinase to Ras signaling
- p52SHC1-GRB2-SOS1_complex: level 1 if csa9 = 1 and sa101 = 1; otherwise 0
   inputs: Complex (GRB2/SOS1)_complex (activates), p52 SHC1_phosphorylated (activates)
   CCK2R_ShcA (p52)_Grb2/Sos PMID:8549807,PMID: 9230117 cell type: AR42J gastrin induces tyrosine phosphorylation of Shc p52 and its association with Grb2/Sos.
- Complex (GRB2/SOS1)_complex: level 1 if sa110 = 1 and sa109 = 1; otherwise 0
   inputs: SOS1 (activates), GRB2_CELL (sa109) (activates)
   PMID: 8479541 Sos binds to Grb2 and links receptor tyrosine kinase to Ras signaling
- IRS-1-GRB2-SOS1_complex: level 1 if csa9 = 1 and sa819 = 1; otherwise 0
   inputs: Complex (GRB2/SOS1)_complex (activates), IRS1_phosphorylated_CELL (sa819) (activates)
   CCK2R_IRS-1_Grb2/Sos PMID: 8824290 cell type: AR42J Gastrin stimulates recruitment and association of Grb2 with IRS-1.
- p46SHC1-GRB2-SOS1_complex: level 1 if csa9 = 1 and sa100 = 1; otherwise 0
   inputs: Complex (GRB2/SOS1)_complex (activates), p46 SHC1_phosphorylated (activates)
   CCK2R_ShcA (p46)_Grb2/Sos PMID:8549807,PMID: 9230117 cell type: AR42J gastrin induces tyrosine phosphorylation of Shc p46 and its association with Grb2/Sos.
- NFKB/RELA heterodimer_complex: level 1 if (sa133 = 1 or sa41 = 1) and csa2 = 1 and sa25 = 0; otherwise 0
   inputs: NFKB1-RELA-IKB complex_complex (activates), RHOA-GTP (activates), PKC_alpha__phosphorylated (inhibits), PRKD1_phosphorylated_phosphorylated (activates)
   CCK2R_PKC-delta/NIK_NFkB PMID: 12740336 cell type: MKGR26 cells Gastrin induces degradation of IkB by IKK. CCK2R_Rho_NF-kB PMID: 14996729 cell type: AGS-G Gastrin stimulate PAI-2 gene expression via RhoA dependent activation of NfKB. CCK1R_PKD1_NF-kB PMID: 18845574 Cell type: Rat pancreatic acinar cells. CCK1R_PKC-delta/epsilon_NF-kB PMID: 15117677 Cell type: Rat pancreatic acinar cells. According to PMID 18845574 PKD1 is the convergent pooint for PKC-delta/epsilon activation of NF-kB CCK1R_PKC-alpha_NF-kB PMID: 15117677 Cell type: Rat pancreatic acinar cells. PMID: 18395088
- E-cadherin/_beta_-catenin_complex: level 1 if sa191 = 1 and sa192 = 1; otherwise 0
   inputs: _beta_-catenin_CELL (sa191) (activates), E-cadherin_CELL (sa192) (activates)
   CCK2R_Beta-catenin_E-cadherin PMID: 18515095 cell type: IMGE-5 cells
- IRS1 / PI3K association_complex: level 1 if sa154 = 1; otherwise 0
   inputs: IRS1_phosphorylated_CELL (sa154) (activates)
   Gastrin_IRS-1/PI3K association PMID: 8824290 (AR42J cells) Gastrin activates tyrosine phosphorylation of IRS-1 and its association with p85 subunit of PI3K PMID: 10400698 (CHO cells) Gastrin regulates PI3K signalling by recruiting p85/p110 subunits via IRS-1.
- PI3K Class I_complex: level 1 if (sa152 = 1 or csa14 = 1) and sa179 = 0; otherwise 0
   inputs: JAK2_phosphorylated_phosphorylated_phosphorylated (activates), Wortmannin_drug (inhibits), FAK1-SRC complex_complex (activates)
   CCK2R_JAK2_PI3K PMID:15530849 (IEC6 cells) CCK2R_src/p125FAK_PI3K PMID: 10094466 (AR42J cells) CCK2R_PI3K_AKT PMID: 11208554 cell type: AR42J CCK1R_Src_PI3K PMID: 16297869 Cell type: Rat pancreatic acinar cells. The activation could be mediated by Galpha13.
- AKT1-PIP3_complex_CELL (csa21): level 1 if csa22 = 1 and csa24 = 1 or sa629 = 1 or sa133 = 1 or sa135 = 1 or csa78 = 1 or sa227 = 1; otherwise 0
   inputs: AKT1-PIP3_complex_CELL (csa22) (activates), PDK1-PIP3_complex (activates), SHP-2_phosphorylated (activates), RHOA-GTP (activates), CDC42-GTP (activates), HRAS-GTP_complex (activates), p38MAPK_phosphorylated_phosphorylated (activates)
   CCK2R_PI3K_AKT PMID: 11208554 cell type: AR42J Gastrin stimulates S473 phosphorylation of AKT which is dependent on PI3K and independent on MAPK pathway. CCK1R_PI3K_AKT PMID: 19166928 cell type: rat pancreatic acinar cells PMID: 19339977 Gastrin-SHP-2-AKT PMID: 16963136 cell type: COS-7, NIH-3T3, AR42J SHP-2 involved in AKT-activation CCK2R_Rho_AKT PMID: 15331357 cell type: AR42J dominant negative Rho inhibit gastrin mediated AKT phosphorylation at S473 which means AKT is downstream of these GTPases. CCK2R_Cdc42_AKT PMID: 15331357 cell type: AR42J dominant negative Cdc42 inhibit gastrin mediat
- mTORC1 complex_complex_CELL (csa25): level 1 if csa26 = 1 and sa173 = 0 or csa26 = 1 and sa174 = 1 or csa26 = 1 and sa172 = 0; otherwise 0
   inputs: mTORC1 complex_complex_CELL (csa26) (activates), PRAS40 (inhibits), RHEB-GTP (activates), Rapamycin_drug (inhibits)
   PMID: 19339977 PMID: 19339977 CCK2R_mTORC1 PMID: 9299479 cell type: AR42J cells Rapamycin drug has been used to find connection between gastrin_PI3K and p70S6K. This drug is specific for mTORC1 signalling.
- AKT1-PIP3_complex_CELL (csa22): level 1 if csa23 = 1 and csa28 = 1; otherwise 0
   inputs: AKT1-PIP3_complex_CELL (csa23) (activates), mTORC2 complex_complex (activates)
   CCK2R_AKT PMID: 11208554 cell type: AR42J PMID: 15718470
- PDK1-PIP3_complex: level 1 if sa159 = 1 and sa162 = 1; otherwise 0
   inputs: PI3,4,5-P3_simple_molecule (activates), PDPK1_phosphorylated_CELL (sa162) (activates)
- AKT1-PIP3_complex_CELL (csa23): level 1 if sa159 = 1 and sa979 = 1; otherwise 0
   inputs: PI3,4,5-P3_simple_molecule (activates), AKT1 (activates)
- NFKB1/RELA heterodimer_complex: level 1 if csa6 = 1 and sa222 = 1; otherwise 0
   inputs: NFKB/RELA heterodimer_complex (activates), MAPK8-10_phosphorylated_phosphorylated (activates)
   CCK2R_RhoA_NF-kB nuclear translocation PMID: 14996729 cell type: AGS-G Gastrin stimulate RhoA dependent activation of NFkB nuclear translocation. CCK2R_NFkB translocation PMID: 18395088 CCK1R_JNK_NFkB PMID: 20007404
- AP1 (FOS+JUN)_complex: level 1 if sa337 = 1 and sa338 = 1 and csa33 = 1; otherwise 0
   inputs: FOS_phosphorylated_phosphorylated_phosphorylated_phosphorylated_phosphorylated_phosphorylated_NUCLEUS (activates), JUN_phosphorylated_phosphorylated (activates), NFKB1/RELA heterodimer_complex (activates)
   CCK2R_JNK/ERK1/2_AP1 PMID: 12239223 cell type: RIE PMID: 19074642
- _beta_-catenin/TCF-4_complex: level 1 if sa341 = 1 and sa637 = 1; otherwise 0
   inputs: TCF7L2 (activates), _beta_-catenin_phosphorylated_NUCLEUS (activates)
   CCK2R_Beta-catenin/TCF4 PMID: 17167838 cell type:Colo320WT Gastrin activates beta catenin/TCF-4 signalling PMID: 18515095
- JUN+ATF2 _complex: level 1 if sa338 = 1 and sa330 = 1; otherwise 0
   inputs: JUN_phosphorylated_phosphorylated (activates), ATF2_phosphorylated_phosphorylated_NUCLEUS (activates)
   CCK2R_JNK/p38MAPK_AP1 PMID: 12239223 cell type: RIE
- CCK-CCK1R_complex: level 1 if csa40 = 1; otherwise 0
   inputs: CCK1R (active)_complex (activates)
   CCK1R_internalization Cell type: NIH/3T3 PMID: 9218453
- CCK1R (inactive)_complex: level 1 if csa40 = 1 and sa38 = 1; otherwise 0
   inputs: CCK1R (active)_complex (activates), PKC (activates)
   CCK1R_PKC_CCK1R PMID: 7531708 Cell type: Rat pancreatic acinar cells. CCK1R is phosphorylated by PKC, specific residues unidentified. CCK1R_phosphorylation PMID: 9203622 Cell type: CHO-CCKR S260 and S264 are phosphorylated in response to CCK-8 stimulation of CCK1R. CCK1R_phosphorylation PMID: 8631990 Cell type: CHO-CCKR S307 and S430 are (in addition to S260 and S264) identified as phosphorylated, the enzyme responsible for phosphorylation is unknown.
- CCK1R (active)_complex: level 1 if sa449 = 1; otherwise 0
   inputs: CCK1R_CELL (sa449) (activates)
- G_alpha_S__complex: level 1 if csa47 = 1 and sa775 = 1; otherwise 0
   inputs: G_alpha_s_beta_gamma__complex (activates), CCK1R_CELL (sa775) (activates)
   CCK1R_GalphaS PMID: 9083028 Cell type: CCK1R-HEK293 CCK1R activates adenylyl cyclase through Gs coupling in HEK-293 cells.
- FAK2-SRC-CRK complex_complex: level 1 if csa71 = 1 and sa115 = 1; otherwise 0
   inputs: FAK2-SRC complex_complex_CELL (csa71) (activates), CRK (activates)
   CCK1R_PYK2_CRK PMID: 10531323 Cell type: Rat pancreatic acinar cells. CCK-8 stimulates a rapid association of PYK2 and Crk in rat pancreatic acinar cells.
- FAK2-SRC complex_complex_CELL (csa71): level 1 if csa49 = 1 and csa71 = 1; otherwise 0
   inputs: FAK2-SRC complex_complex_CELL (csa49) (activates), FAK2-SRC complex_complex_CELL (csa71) (activates)
- FAK2-SRC complex_complex_CELL (csa49): level 1 if sa519 = 1 and sa643 = 1 or sa519 = 1 and sa2 = 1 or sa519 = 1 or sa97 = 1; otherwise 0
   inputs: FAK2 (activates), PKC_theta__phosphorylated (activates), Ca^_2+_endsuper__ion (activates), p60 SRC_phosphorylated (activates)
   PMID: 10329689 PYK2 pY402 forms complex with Src. Isoform of Src involved is unknown. CCK1R_PKC-theta_PYK2 PMID: 21810446 Cell type: Rat pancreatic acinar cells. Inhibiting PKC-theta inhibits CCK-mediated phosphorylation of Y402@PYK2 in rat pancreatic acinar cells. CCK1R_Ca2+_PYK2 PMID: 10531323 Cell type: Rat pancreatic acinar cells. Inhibiting CCK-mediated increase in Ca2+ inhibits PYK2-activation by 50% in rat pancreatic acinar cells. Inhibiting both Ca2+ and PLC inhibits completely inhibits PYK2 activation. PMID: 20001213 PYK2 autophosphorylates at Tyr402.
- active CCK2R/_beta_-arrestin complex_complex: level 1 if sa561 = 1 and sa556 = 1 and sa777 = 1; otherwise 0
   inputs: CCK2R_phosphorylated_phosphorylated_phosphorylated_phosphorylated_phosphorylated_phosphorylated_phosphorylated_phosphorylated_phosphorylated_phosphorylated_phosphorylated_phosphorylated_CELL (sa561) (activates), Beta-arrestin-1/2 (activates), RGS2_CELL (sa777) (activates)
   CCK2R internalization process PMID: 21156802 cell type: HEK293 RGS-2_CCK2R internalization process PMID: 19064631 Cell Type: COS-7 RGS-2 could be involved in CCK2R desensitization by recruiting arrestins and internalization PMID: 18184106
- G Protein complex_complex: level 1 if csa63 = 1 and csa77 = 1 and sa777 = 1; otherwise 0
   inputs: G_beta_gamma__complex (activates), G_alpha_ _q complex_complex (activates), RGS2_CELL (sa777) (activates)
   CCK2R_RGS-2_G-alpha-q PMID: 19064631 Cell type:COS-7 RGS-2 regulates CCK2R signalling by binding to Gq and also increases GTP hydrolysis rate
- active CCK2R/Beta-arrestin complex_complex: level 1 if (sa554 = 1 or sa555 = 1) and csa54 = 1; otherwise 0
   inputs: active CCK2R/_beta_-arrestin complex_complex (activates), Dynamin (activates), AP2M1 (activates)
   CCK2R internalization process PMID: 21156802 cell type: HEK293 CCK2R internalization process PMID: 8995203 cell type: AR42J, NIH-3T3,HT29,HCT116,SIIA,AGS-P Receptor internalization via clathrin coated visicles PMID: 16079138 PMID: 18184106
- G_alpha_13_complex: level 1 if csa57 = 1 and sa775 = 1; otherwise 0
   inputs: G_alpha_13_beta_gamma__complex (activates), CCK1R_CELL (sa775) (activates)
   CCK1R_G-alpha-13 PMID: 12853286 Cell type: CCK1R-NIH3T3 CCK stimulates G_alpha_13 in NIH3T3 cells stably transfected with CCK1R, and this activation leads to activation of RhoA, and is probably also the mechanism responsible for the activation of Rac and Cdc42 by CCK.
- HuR-IL8_complex: level 1 if sa727 = 1 and sa722 = 1; otherwise 0
   inputs: HuR_phosphorylated_phosphorylated (activates), IL8_rna (activates)
   CCK2R_IL-8_HuR PMID: 18395088 cell type: AGS-E HuR stabilizes IL-8 mRNA
- HuR-COX2_complex: level 1 if sa727 = 1 and sa721 = 1; otherwise 0
   inputs: HuR_phosphorylated_phosphorylated (activates), COX2_rna (activates)
   CCK2R_COX-2_HuR PMID: 18395088 cell type: AGS-E HuR stabilizes COX-2 mRNA
- G_beta_gamma__complex: level 1 if csa1 = 1 and sa775 = 1; otherwise 0
   inputs: G Protein complex_complex (activates), CCK1R_CELL (sa775) (activates)
   PMID: 16816139 CCK1R_G-alpha-q PMID: 9887004 Pancreatic acinar cells from male Sprague-Dewley rats. CHO-cells transfected with CCK1R.
- FAK1-SRC-p190GEF complex_complex: level 1 if csa14 = 1 and sa784 = 1; otherwise 0
   inputs: FAK1-SRC complex_complex (activates), p190RhoGEF (activates)
   CCK2R_p190Rho_p125FAK PMID: 21224360 cell type: DLD-1 gastrin stimulated FAK-Paxillin signalling is mediated by p190RhoGEF which binds to FAK and regulate Paxillin phosphorylation at Y31
- PKA Holoenzyme II_complex: level 1 if sa484 = 1; otherwise 0
   inputs: AKAP (activates)
   PMID: 17317140 AKAPs anchors PKA and other substrates, thus focusing the PKA activity to subcellular microdomains. AKAPs represent a structurally diverse protein family with >50 members. See article by Beene and Scott for further information.
- PKA Holoenzyme I_complex: level 1 if sa484 = 1; otherwise 0
   inputs: AKAP (activates)
   PMID: 17317140 AKAPs anchors PKA and other substrates, thus focusing the PKA activity to subcellular microdomains. AKAPs represent a structurally diverse protein family with >50 members. See article by Beene and Scott for further information.
- PKA-R1_complex: level 1 if csa65 = 1; otherwise 0
   inputs: PKA Holoenzyme I_complex (activates)
- PKA-R2_complex: level 1 if csa66 = 1; otherwise 0
   inputs: PKA Holoenzyme II_complex (activates)
- BAD/BCL2_br_heterodimer_complex_Mitochondria (csa16): level 1 if (sa139 = 1 or csa21 = 1) and csa69 = 1; otherwise 0
   inputs: BAD/BCL2_br_heterodimer_complex_Mitochondria (csa69) (activates), PAK1_phosphorylated (activates), AKT1-PIP3_complex_CELL (csa21) (activates)
   CCK2R_PAK1_BAD PMID: 17936584 cell type:IMGE-5 Gamide regulates Bad phosphorylation and expression through a PAK-dependent, but ROCK-independent pathway CCK2R_AKT_BAD PMID: 15351698 cell type: AR42J PMID: 10611223
- BAX/MCL1_br_heterodimer_complex: level 1 if sa852 = 1 and sa143 = 1; otherwise 0
   inputs: MCL1 (activates), BAX (activates)
- BAX/BCL2L1_br_heterodimer_complex: level 1 if sa143 = 1 and sa851 = 1 and sa139 = 1; otherwise 0
   inputs: BAX (activates), BCL2L1_Mitochondria (activates), PAK1_phosphorylated (activates)
   CCK2R_Bax/Bcl-xl PMID: 17936584 cell type:IMGE-5 PMID: 18565785 PMID: 8358790 PMID: 7644501
- BAD/BCL2_br_heterodimer_complex_Mitochondria (csa69): level 1 if sa147 = 1 and sa150 = 1; otherwise 0
   inputs: BCL2_Mitochondria (activates), BAD (activates)
   CCK2R_BAD/Bcl-2 PMID: 18565785 PMID: 10611223
- FAK2-SRC-GRB2 complex_complex: level 1 if csa71 = 1 and sa882 = 1; otherwise 0
   inputs: FAK2-SRC complex_complex_CELL (csa71) (activates), GRB2_CELL (sa882) (activates)
   CCK1R_PYK2_GRB2 PMID: 10531323 Cell type: Rat pancreatic acinar cells. Pyk2 forms a complex with Grb2 after CCK-8 stimulation in rat pancreatic acinar cells. PMID: 10329689 pY881-PYK2 binds Grb2, and together with SOS activates the ERK cascade in 293T cells.
- BAD/BCL2L1_br_heterodimer_complex_Mitochondria (csa74): level 1 if sa851 = 1 and sa150 = 1; otherwise 0
   inputs: BCL2L1_Mitochondria (activates), BAD (activates)
   PMID: 10611223
- BAD/BCL2L1_br_heterodimer_complex_Mitochondria (csa75): level 1 if (sa139 = 1 or csa21 = 1) and csa74 = 1; otherwise 0
   inputs: BAD/BCL2L1_br_heterodimer_complex_Mitochondria (csa74) (activates), PAK1_phosphorylated (activates), AKT1-PIP3_complex_CELL (csa21) (activates)
   CCK2R_PAK1_BAD PMID: 17936584 cell type:IMGE-5 Gamide regulates BAD phosphorylation and expression through a PAK-dependent, but ROCK-independent pathway CCK2R_AKT_BAD PMID: 15351698 cell type: AR42J PMID: 10611223
- G_alpha_ _q complex_complex: level 1 if csa1 = 1 and sa775 = 1; otherwise 0
   inputs: G Protein complex_complex (activates), CCK1R_CELL (sa775) (activates)
   PMID: 16816139 CCK1R_G-alpha-q PMID: 9887004 Pancreatic acinar cells from male Sprague-Dewley rats. CHO-cells transfected with CCK1R.
- HRAS-GTP_complex: level 1 if (csa10 = 1 or csa13 = 1 or sa640 = 1) and csa79 = 1 or (csa72 = 1 or csa73 = 1 or csa8 = 1 or csa12 = 1) and csa79 = 1; otherwise 0
   inputs: HRAS-GDP_complex (activates), p52SHC1-GRB2-SOS1_complex (activates), IRS-1-GRB2-SOS1_complex (activates), PKC_epsilon__CELL (sa640) (activates), FAK2-SRC-CRK complex_complex (activates), FAK2-SRC-GRB2 complex_complex (activates), SHC1-GRB2-SOS1_complex (activates), p46SHC1-GRB2-SOS1_complex (activates)
   CCK2R_ShcA (p52)_Ras PMID:8549807 cell type: AR42J gastrin induces tyrosine phosphorylation of Shc p52 and its association with Grb2/Sos.This association involved in Ras dependent MAPK activation. CCK2R_IRS-1_Ras PMID: 8824290 cell type: AR42J CCK1R/CCK2R - PKC-epsilon - Ras PMID: 12496267 cell type: AR42J CCK augments Ras activation through PKC-epsilon in AR42J cells, expressing both CCK1R and CCK2R. CCK2R_ShcA (p46)_Ras PMID:8549807 cell type: AR42J gastrin induces tyrosine phosphorylation of Shc p46 and its association with Grb2/Sos. PMID: 9544989 SHC-A phosphorylation by active EGFR and as
- HRAS-GDP_complex: level 1 if csa78 = 1; otherwise 0
   inputs: HRAS-GTP_complex (activates)
- BAX/BCL2_br_heterodimer_complex: level 1 if sa143 = 1 and sa147 = 1 and sa139 = 1; otherwise 0
   inputs: BAX (activates), BCL2_Mitochondria (activates), PAK1_phosphorylated (activates)
   PMID: 8358790 PMID: 7644501
- Ca_CaM_complex_CELL (csa84): level 1 if sa2 = 1 and sa1004 = 1; otherwise 0
   inputs: Ca^_2+_endsuper__ion (activates), CaM (activates)
- Ca_CaM_complex_CELL (csa85): level 1 if csa84 = 1 and sa1008 = 1; otherwise 0
   inputs: Ca_CaM_complex_CELL (csa84) (activates), CaN (activates)
   CCK1R_Calcineurin_NFAT1 PMID: 17978097 Cell type: AR42J, pancreatic acinar cells. NFATc1-c3 are expressed in both pancreatic acinar cells and AR42J, NFATc4 is weakly expressed in isolated cells. CCK1R activation causes increased nuclear occupancy of NFAT, in a calcineurin-dependent manner.
- Ca^_2+_endsuper__ion: level 1 if sa814 = 1 or sa8 = 1; otherwise 0
   inputs: RYR1/2/3 (activates), IP_3_R (activates)
   CCK2R_Ca2+ PMID: 10590313 cell type: CHO PMID: 1327522 cell type: SCLC CCK2R/CCK1R_Ca2+ PMID: 8221657 cell type: SCLC PMID: 7794806 cell type: Rat1 PMID: 21786193
- PKC_eta__CELL (sa3): level 1 if sa28 = 1; otherwise 0
   inputs: PKC_eta__CELL (sa28) (activates)
   CCK2R_PKC-eta PMID: 12058027 cell type: AGSB PMID: 17962809
- Novel_br_ PKC: level 1 if sa13 = 1; otherwise 0
   inputs: DAG_simple_molecule (activates)
- PKC_delta__phosphorylated: level 1 if sa26 = 1; otherwise 0
   inputs: PKC_delta_ (activates)
   CCK2R_PKC-delta PMID: 9230117 cell type: AR42J CCK2R_PKC-delta PMID: 12740336 cell type: MKN-28 CCK1R_PKC-delta PMID: 15117677 Cell type: Rat pancreatic acinar cells.
- IP_3_R_phosphorylated: level 1 if sa8 = 1 and sa835 = 1; otherwise 0
   inputs: IP_3_R (activates), PKA-C_alpha_/_beta_/_gamma__CELL (activates)
   CCK1R - PKA - IP3R Mice pancreatic acinar cells. PMID: 12065595 PKA is shown to phosphorylate IP3R and decrease Ca2+ transport, but the PKA is not necessarily the same as activated by GalphaS, due to PKA microdomains (PMID: 19063708)
- IP_3_R: level 1 if (sa12 = 1 or sa612 = 1 or sa936 = 1) and sa7 = 1; otherwise 0
   inputs: IP_3_R_phosphorylated (activates), IP3_simple_molecule (activates), Glucose_simple_molecule_CELL (sa612) (activates), Glucose_simple_molecule_CELL (sa936) (activates)
   CCK1R_IP3_IP3R PMID: 12065595 Cell type: Mice pancreatic acinar cells. Glucose_IP3R PMID: 9705935 Cell type: Rat pancreatic acinar cells. High intracellular glucose levels potentiates the IP3-evoked Ca2+-spiking.
- IP3_simple_molecule: level 1 if (sa18 = 1 or sa639 = 1) and sa19 = 1; otherwise 0
   inputs: PI4,5-P_2_simple_molecule (activates), PLC_gamma_1_phosphorylated_phosphorylated_phosphorylated_phosphorylated (activates), PLC_beta (activates)
   CCK1R_PLC beta_PIP2 PMID: 3496081 Cell type: Rat pancreatic acinar cells. CCK2R_PLC beta_IP3 PMID: 9084447 cell type: COS7 CCK2R_PLC_IP3/DAG PMID: 7972929 cell type: AR42J CCK2R_PLC gamma1_IP3 PMID: 7487955 Cell type: rat colonic epithelial cells gastrin induces tyrosine phosphorylation of PLC gamma 1, Ca2+ increase,IP3 formation and activation of PKC-alpha, beta, and zeta. CCK2R/CCK1R_IP3 PMID: 7794806 cell type: Rat1
- DAG_simple_molecule: level 1 if (sa18 = 1 or sa639 = 1) and sa19 = 1; otherwise 0
   inputs: PI4,5-P_2_simple_molecule (activates), PLC_gamma_1_phosphorylated_phosphorylated_phosphorylated_phosphorylated (activates), PLC_beta (activates)
   CCK1R_PLC beta_PIP2 PMID: 3496081 Cell type: Rat pancreatic acinar cells. CCK2R_PLC beta_IP3 PMID: 9084447 cell type: COS7 CCK2R_PLC_IP3/DAG PMID: 7972929 cell type: AR42J CCK2R_PLC gamma1_IP3 PMID: 7487955 Cell type: rat colonic epithelial cells gastrin induces tyrosine phosphorylation of PLC gamma 1, Ca2+ increase,IP3 formation and activation of PKC-alpha, beta, and zeta. CCK2R/CCK1R_IP3 PMID: 7794806 cell type: Rat1
- PKC_alpha__CELL (sa17): level 1 if sa34 = 1; otherwise 0
   inputs: Conventional_br_ PKC (activates)
- PLC_gamma_1_phosphorylated_phosphorylated_phosphorylated_phosphorylated: level 1 if sa22 = 1 or sa97 = 1; otherwise 0
   inputs: CCK2R_phosphorylated_phosphorylated_phosphorylated_phosphorylated_phosphorylated_phosphorylated_phosphorylated_phosphorylated_phosphorylated_phosphorylated_phosphorylated_phosphorylated_CELL (sa22) (activates), p60 SRC_phosphorylated (activates)
   CCK2R_PLCgamma1 PMID: 7487955 cell type:rat colonic epithelial cells gastrin induce tyrosine phosphorylation of PLC gamma 1, Ca2+ increase,IP3 formation and activation of PKC-alpha, beta, and zeta PMID: 9437736 cell type:rat colonic epithelial cells gastrin induces tyrosine phosphoryation of PLC gamma1 and co-immunoprecipitates with p60 src CCK2R_PLCgamma1 PMID: 15196926 cell type:ElasCCK2 transgenic mice C-terminal tyrosine 438 of the CCK2 receptor associates with the SH2 domains of PLCgamma1 was examined
- CCK2R_phosphorylated_phosphorylated_phosphorylated_phosphorylated_phosphorylated_phosphorylated_phosphorylated_phosphorylated_phosphorylated_phosphorylated_phosphorylated_phosphorylated_CELL (sa22): level 1 if sa561 = 1; otherwise 0
   inputs: CCK2R_phosphorylated_phosphorylated_phosphorylated_phosphorylated_phosphorylated_phosphorylated_phosphorylated_phosphorylated_phosphorylated_phosphorylated_phosphorylated_phosphorylated_CELL (sa561) (activates)
- PKC_alpha__phosphorylated: level 1 if sa17 = 1; otherwise 0
   inputs: PKC_alpha__CELL (sa17) (activates)
   CCK2R_PLC-gamma1_PKC-alpha PMID: 7487955 cell type:rat colonic epithelial cells CCK2R_Ca2+_PKC-alpha PMID: 9230117 cell type: AR42J CCK2R_PKC-alpha PMID: 12058027 cell type: AGSB CCK1R_PKC-alpha PMID: 15117677 Cell type: Rat pancreatic acinar cells. CCK-8 does NOT activate PKC-alpha.
- PKC_delta_: level 1 if sa5 = 1; otherwise 0
   inputs: Novel_br_ PKC (activates)
- PKC_epsilon__CELL (sa27): level 1 if sa5 = 1; otherwise 0
   inputs: Novel_br_ PKC (activates)
- PKC_eta__CELL (sa28): level 1 if sa5 = 1; otherwise 0
   inputs: Novel_br_ PKC (activates)
- PKC_zeta__CELL (sa29): level 1 if sa33 = 1; otherwise 0
   inputs: Atypical_br_ PKC (activates)
- PKC_zeta__CELL (sa31): level 1 if sa29 = 1; otherwise 0
   inputs: PKC_zeta__CELL (sa29) (activates)
   CCK2R_PKC-zeta PMID: 19502590 cell type: NIH-3T3 CCK1R_Galphaq_PKC-zeta PMID: 18336661 PMID: 15117677 Cell type: Rat pancreatic acinar cells. PMID: 20200162
- Atypical_br_ PKC: level 1 if sa22 = 1; otherwise 0
   inputs: CCK2R_phosphorylated_phosphorylated_phosphorylated_phosphorylated_phosphorylated_phosphorylated_phosphorylated_phosphorylated_phosphorylated_phosphorylated_phosphorylated_phosphorylated_CELL (sa22) (activates)
- Conventional_br_ PKC: level 1 if sa13 = 1 or sa2 = 1; otherwise 0
   inputs: DAG_simple_molecule (activates), Ca^_2+_endsuper__ion (activates)
   CCK2R_PLCgamma1_Ca2+ PMID: 7487955 cell type:rat colonic epithelial cells
- PKC: level 1 if sa34 = 1 or sa5 = 1 or sa33 = 1; otherwise 0
   inputs: Conventional_br_ PKC (activates), Novel_br_ PKC (activates), Atypical_br_ PKC (activates)
- PKC_beta__CELL (sa39): level 1 if sa34 = 1; otherwise 0
   inputs: Conventional_br_ PKC (activates)
- PRKD1_phosphorylated_phosphorylated: level 1 if sa640 = 1 or sa6 = 1 or sa38 = 1 or sa643 = 1; otherwise 0
   inputs: PKC_epsilon__CELL (sa640) (activates), PKC_delta__phosphorylated (activates), PKC (activates), PKC_theta__phosphorylated (activates)
   CCK2R_PKC_PKD1 PMID: 11231022 cell type: Rat1 cells PKC mediated activation of PKD. PMID: 10636921 PKD phosphorylation PMID:11410586(COS-7, HEK 293) CCK1R_PKC-delta_PKD1 PMID: 17306383 Cell type: Rat pancreatic acinar cells. CCK1R_PKC-epsilon_PKD1 PMID: 18845574 Cell type: Rat pancreatic acinar cells. CCK1R_PKC-theta_PKD1 PMID: 21810446 cell type: Rat pancreatic acinar cells
- TAK1: level 1 if sa820 = 1; otherwise 0
   inputs: TRAF6 (activates)
   PMID: 10094049 CCK2R_TRAF6_TAK1 PMID: 12740336 cell type: MKGR26 cells
- MAP3K14_phosphorylated: level 1 if sa59 = 1; otherwise 0
   inputs: TAK1 (activates)
   PMID: 10094049 CCK2R_TAK1_NIK PMID: 12740336 cell type: MKGR26 cells
- IKB_alpha__phosphorylated_phosphorylated: level 1 if (sa133 = 1 or sa41 = 1) and csa2 = 1 and sa25 = 0; otherwise 0
   inputs: NFKB1-RELA-IKB complex_complex (activates), RHOA-GTP (activates), PKC_alpha__phosphorylated (inhibits), PRKD1_phosphorylated_phosphorylated (activates)
   CCK2R_PKC-delta/NIK_NFkB PMID: 12740336 cell type: MKGR26 cells Gastrin induces degradation of IkB by IKK. CCK2R_Rho_NF-kB PMID: 14996729 cell type: AGS-G Gastrin stimulate PAI-2 gene expression via RhoA dependent activation of NfKB. CCK1R_PKD1_NF-kB PMID: 18845574 Cell type: Rat pancreatic acinar cells. CCK1R_PKC-delta/epsilon_NF-kB PMID: 15117677 Cell type: Rat pancreatic acinar cells. According to PMID 18845574 PKD1 is the convergent pooint for PKC-delta/epsilon activation of NF-kB CCK1R_PKC-alpha_NF-kB PMID: 15117677 Cell type: Rat pancreatic acinar cells. PMID: 18395088
- MMP3: level 1 if sa38 = 1; otherwise 0
   inputs: PKC (activates)
   CCK2R_PKC_MMP-3 PMID: 14764442 AGS-E, gastrin deficient mice gastrin transactivates EGFR and regulate HB-EGF expression via PKC which catalyzes MMP-3.
- SRC_br_@G_alpha_q_phosphorylated_phosphorylated: level 1 if sa25 = 1 or csa77 = 1 or sa643 = 1; otherwise 0
   inputs: PKC_alpha__phosphorylated (activates), G_alpha_ _q complex_complex (activates), PKC_theta__phosphorylated (activates)
   CCK2R_Gq_Src PMID: 16874861 cell type: Elas-CCK2R/AR42J/COS-7 cells Gastrin activates Src/ERK pathway by CCK2R via Gq and NPXXY motif in receptor is important for this activation. CCK2R coupled with Gq activates Src. CCK2R_c-SRC PMID: 10400698 cell type: CHO CCK2R_PKC-alpha_Src PMID: 9230117 cell type: AR42J cells DAG and Ca2+ dependent tyrosine phosphorylation possibly via PKC-alpha. CCK1R_Galphaq_Src/Lyn PMID: 16713446 Cell type: Rat pancreatic acinar cells. CCK1R_PKC-theta_SRC PMID: 21810446 cell type: Rat pancreatic acinar cells
- p54 SRC_phosphorylated: level 1 if sa95 = 1; otherwise 0
   inputs: SRC_br_@G_alpha_q_phosphorylated_phosphorylated (activates)
   CCK2R_p54 src PMID: 8074224 IEC-6
- p60 SRC_phosphorylated: level 1 if sa95 = 1; otherwise 0
   inputs: SRC_br_@G_alpha_q_phosphorylated_phosphorylated (activates)
- p62 SRC: level 1 if sa95 = 1; otherwise 0
   inputs: SRC_br_@G_alpha_q_phosphorylated_phosphorylated (activates)
   CCK2R_p62 src PMID: 8074224 IEC-6
- p66 SHC1_phosphorylated: level 1 if (sa95 = 1 or sa38 = 1) and sa102 = 1; otherwise 0
   inputs: p66 SHC1 (activates), SRC_br_@G_alpha_q_phosphorylated_phosphorylated (activates), PKC (activates)
   CCK2R_Src_Shc PMID: 10400698 cell type: CHO CCK1R_PKC_Shc-p66 PMID: 8900204 Cell type: Rat pancreatic acinar cells. PMID:11607835 PMID: 11607835
- p46 SHC1_phosphorylated: level 1 if (sa95 = 1 or sa38 = 1 or sa25 = 1 or sa6 = 1 or sa640 = 1) and sa103 = 1; otherwise 0
   inputs: p46 SHC1 (activates), SRC_br_@G_alpha_q_phosphorylated_phosphorylated (activates), PKC (activates), PKC_alpha__phosphorylated (activates), PKC_delta__phosphorylated (activates), PKC_epsilon__CELL (sa640) (activates)
   CCK2R_ShcA (p46) PMID:8549807 cell type: AR42J gastrin induces tyrosine phosphorylation of Shc p46. CCK2R_PKC-alpha/delta/epsilon_ShcA (p46) PMID: 9230117 cell type: AR42J PMID: 11607835 CCK2R_Src_Shc PMID: 10400698 cell type: CHO Shc seems to be direct target of Src since inhibition of Src has effect on Shc phosphorylation and association with Grb2/Sos. CCK1R_PKC_Shc-p46 Cell type: Rat pancreatic acinar cells. PMID: 8900204
- p52 SHC1_phosphorylated: level 1 if (sa95 = 1 or sa38 = 1 or sa25 = 1 or sa6 = 1 or sa640 = 1) and sa104 = 1; otherwise 0
   inputs: p52 SHC1 (activates), SRC_br_@G_alpha_q_phosphorylated_phosphorylated (activates), PKC (activates), PKC_alpha__phosphorylated (activates), PKC_delta__phosphorylated (activates), PKC_epsilon__CELL (sa640) (activates)
   CCK2R_ShcA (p52) PMID:8549807 cell type: AR42J gastrin induces tyrosine phosphorylation of Shc p52. CCK2R_PKC-alpha/delta/epsilon_ShcA (p52) PMID: 9230117 cell type: AR42J PMID: 11607835 CCK2R_Src_Shc PMID: 10400698 cell type: CHO Shc seems to be direct target of Src since inhibition of Src has effect on Shc phosphorylation and association with Grb2/Sos. CCK1R_PKC_Shc-p52 PMID: 8900204 Cell type: Rat pancreatic acinar cells.
- p66 SHC1: level 1 if sa107 = 1; otherwise 0
   inputs: SHC1 (activates)
   PMID: 11607835 PMID: 8760305
- p52 SHC1: level 1 if sa107 = 1; otherwise 0
   inputs: SHC1 (activates)
   PMID: 11607835 PMID: 8760305

This is Executable_file_for_cholocystokinin_model_BCC (SBML model, repository soli/trap-spaces-as-siphons).

Organism: Homo sapiens (part 2 of 4)